Data on one enzyme class from the literature (BRENDA) (part 1 of 2)
Reaction: endonucleolytic cleavage at apurinic or apyrimidinic sites to products with a 5'-phosphate

Nyaga, S.G.; Dodson, M.L.; Lloyd, R.S. Role of specific amino acid residues in T4 endonuclease V that alter nontarget DNA binding (1997), Biochemistry, 36, 4080-4088.
Organisms: Tequatrovirus T4
Natural substrates and products: DNA + H2O -> 5'-phosphoryltermini DNA + 3'-hydroxyltermini DNA (pyrimidine dimer-specific); double-stranded plasmid DNA + H2O -> nicked circular DNA + linearized DNA (supercoiled pBR322-DNA)
Substrates and products: 12-mer oligonucleotide + H2O -> hydrolyzed DNA (double-stranded, containing a site-specific duplex cis-syn cyclobutane pyrimidine dimer); 49-mer oligonucleotide + H2O -> hydrolysed DNA (double-stranded, containing a site-specific duplex cis-syn cyclobutane pyrimidine dimer)
KM: 0.003 mM for 49-mer oligonucleotide (mutant Q15R and R117N enzymes, double-stranded substrate, containing a site-specific duplex cis-syn cyclobutane pyrimidine dimer); 0.005 mM for 49-mer oligonucleotide (wild type enzyme, double-stranded substrate, containing a site-specific duplex cis-syn cyclobutane pyrimidine dimer); 0.013 mM for 49-mer oligonucleotide (mutant K121N enzyme, double-stranded substrate, containing a site-specific duplex cis-syn cyclobutane pyrimidine dimer); 0.024 mM for 49-mer oligonucleotide (mutant K86N enzyme, double-stranded substrate, containing a site-specific duplex cis-syn cyclobutane pyrimidine dimer)
kcat: 0.000333 s-1 for 49-mer oligonucleotide (mutant K121N enzyme, double-stranded substrate, containing a site-specific duplex cis-syn cyclobutane pyrimidine dimer); 0.00167 s-1 for 49-mer oligonucleotide (mutant R117N enzyme, double-stranded substrate, containing a site-specific duplex cis-syn cyclobutane pyrimidine dimer); 0.005 s-1 for 49-mer oligonucleotide (mutant Q15R enzyme, double-stranded substrate, containing a site-specific duplex cis-syn cyclobutane pyrimidine dimer); 0.00667 s-1 for 49-mer oligonucleotide (mutant K86N enzyme, double-stranded substrate, containing a site-specific duplex cis-syn cyclobutane pyrimidine dimer); 0.0117 s-1 for 49-mer oligonucleotide (wild type enzyme, double-stranded substrate, containing a site-specific duplex cis-syn cyclobutane pyrimidine dimer)
Variants: K121N (decreased affinity for nontarget DNA); K86N (decreased affinity for nontarget DNA); Q15R (limited processive nicking activity); R117N (limited processive nickin activity)
Cloning: expression in Escherichia coli
Purification: to homogeneity, chromatography steps, recombinant enzymes

McCullough, A.K.; Dodson, M.L.; Schärer, O.D.; Lloyd, R.S. The role pf base flipping in damge recognition and catalysis by nT4 endonuclease V (1997), J. Biol. Chem., 272, 27210-27217.
Organisms: Tequatrovirus T4
Natural substrates and products: DNA + H2O -> 5'-phosphoryltermini DNA + 3'-hydroxyltermini DNA (pyrimidine dimer-specific); DNA + H2O -> 5'-phosphoryltermini DNA + 3'-hydroxyltermini DNA (moving a DNA base extrahelical opposite the target site that induces a conformational change to facilitate catalysis)
Substrates and products: 49-mer oligonucleotide + H2O -> hydrolysed DNA (also possesses abasic lyase activity); 49-mer oligonucleotide + H2O -> hydrolysed DNA (double-stranded, containing a site-specific duplex cis-syn cyclobutane pyrimidine dimer); DNA + H2O -> 3-alpha,beta-unsaturated aldehyde + 5'-phosphate DNA-termini (abasic lyase activity)
Variants: E23Q (no detection of base movement prior to catalysis)
Cloning: expression in Escherichia coli

Vassylyev, D.G.; Kashiwagi, T.; Mikami, Y.; Ariyoshi, M.; Iwai, S.; Ohtsuka, E.; Morikawa, K. Atomic model of a pyrmidine dimer excision repair enzyme complexed with a DNA substrate: structural basis for damaged DNA recognition (1995), Cell, 83, 773-782.
Organisms: Tequatrovirus T4
Natural substrates and products: DNA + H2O -> 5'-phosphoryltermini DNA + 3'-hydroxyltermini DNA (pyrimidine dimer-specific); DNA + H2O -> 5'-phosphoryltermini DNA + 3'-hydroxyltermini DNA (pyrimidine dimer-specific base excision repair pathway)
Crystal structure: 2.75 A resolution, complexed with a duplex DNA substrate, adenine base complementary to the 5'-side of the thymine dimer is completely flipped out of the DNA duplex

McCullough, A.K.; Schärer, O.; Verdine, G.L.; Lloyd, R.S. Structural determinants for specific recognition by T4 endonuclease V (1996), J. Biol. Chem., 271, 32147-32152.
Organisms: Tequatrovirus T4
Natural substrates and products: DNA + H2O -> 5'-phosphoryltermini DNA + 3'-hydroxyltermini DNA (pyrimidine dimer-specific)
Substrates and products: 49-mer oligonucleotide + H2O -> hydrolysed DNA (also possesses abasic lyase activity); 49-mer oligonucleotide + H2O -> hydrolysed DNA (double-stranded, containing a site-specific duplex cis-syn cyclobutane pyrimidine dimer)
Variants: E23D (altered affinities for pyrrolidine- and tetrahydrofuran-residues or reduced apurinic sites); E23Q (altered affinities for a pyrrolidine- and tetrahydrofuran residues or reduced apurinic sites)

Yao, M.; Kow, Y.W. Further characterization of Escherichia coli endonuclease V. Mechanism of recognition for deoxyinosine, deoxyuridine, and base mismatches in DNA (1997), J. Biol. Chem., 272, 30774-30779.
Organisms: Escherichia coli
Natural substrates and products: DNA + H2O -> 5'-phosphoryltermini DNA + 3'-hydroxyltermini DNA (cleaves deoxyinosine-containing DNA, urea residues-containing DNA, apurinic sites, base mismatches, insertion/deletion mismatches, flaps and pseudo-Y structures)
Metals and ions: Mg2+ (highest cleavage activity for deoxyinosine-containg DNA at 2 mM); Mn2+ (highest cleavage activity for deoxyuridine-containing or mismatch-containing DNA at 2 mM)
pH optimum: 7-7.5 (activity for deoxyinosine-containing DNA); 8 (mismatch repair activity); 8-8.5 (activity for deoxyuridine-containing DNA)
Temperature optimum: 37 °C
pH stability: 9 (30% remaining activity for deoxyinosine-containing DNA above, less than 10% remaining mismatch repair activity above)
Cloning: overexpression in Escherichia coli
Purification: to homogeneity, recombinant enzyme

Latham, K.A.; Rajendran, S.; Carmical, J.R.; Lee, J.C.; Lloyd, R.S. T4 endonuclease V exists in solution as a monomer and binds to target sites as a monomer (1996), Biochim. Biophys. Acta, 1292, 324-334.
Organisms: Tequatrovirus T4
Natural substrates and products: DNA + H2O -> 5'-phosphoryltermini DNA + 3'-hydroxyltermini DNA
Subunits: monomer (1 * 16000, SDS-PAGE, binds to the DNA as monomer)
Molecular weight: 16000 Da (gel filtration sedimentation equilibrium technique in the presence of 100 mM KCl)
Purification: to homogeneity, chromatography steps, recombinant enzymes

Latham, K.A.; Lloyd, R.S. delta-Eliminiation by T4 endonuclease V at a thymine dimer site requires a secondary binding event and amino acid Glu-23 (1995), Biochemistry, 34, 8796-8803.
Organisms: Tequatrovirus T4
Substrates and products: 49-mer oligonucleotide + H2O -> hydrolysed DNA (also possesses abasic lyase activity); 49-mer oligonucleotide + H2O -> 3-alpha,beta-unsaturated aldehyde + 3'-phosphate DNA-termini (double-stranded substrate, containing a site-specific duplex cis-syn cyclobutane pyrimidine dimer, enzyme requires a secondary binding event after beta-elimination at a pyrimidine dimer or abasic site; product: delta-elimination reaction)
Variants: E23Q (required for abasic lyase activity)
Cloning: expression in Escherichia coli
Purification: to homogeneity, chromatography steps, recombinant enzymes

Dodson, M.L.; Schrockk III, R.D.; Lloyd, R.S. Evidence for an imino intermediate in the T4 endonuclease V reaction (1993), Biochemistry, 32, 8284-8290.
Organisms: Tequatrovirus T4
Substrates and products: 49-mer oligonucleotide + H2O -> hydrolysed DNA (also possesses abasic lyase activity); 49-mer oligonucleotide + H2O -> hydrolysed DNA (double-stranded, containing a site-specific duplex cis-syn cyclobutane pyrimidine dimer)
Inhibitors (-): NaCN (50% inhibition at 3-5 mM)

Sibghat-Ullah; Sancar, A. In vitro characterization of repair synthesis initiated by T4 endonuclease V on a synthetic DNA substrate (1992), Indian J. Biochem. Biophys., 29, 227-230.
Organisms: Tequatrovirus T4
Substrates and products: 48-mer oligonucleotide + H2O -> 24-mer oligonucleotide (double-stranded, containing a site-specific duplex cis-syn cyclobutane pyrimidine dimer; product: 2,3-didehydro-2,3-dideoxyribose 5'-phosphate at the 3'-terminus of the products, initiation of repair synthesis by E. coli DNA-polymerase I)

Nickell, C.; Lloyd, R.S. Mutations in endonuclease V that affect both protein-protein association and target site location (1991), Biochemistry, 30, 8638-8648.
Organisms: Tequatrovirus T4
Natural substrates and products: double-stranded plasmid DNA + H2O -> nicked circular DNA + linearized DNA (supercoiled pBR322-DNA)
Variants: F59L (remains in the monomeric state independent of salt concentration, alteration of target site location); F60L (remains in the monomeric state independent of salt concentration, alteration of target site location)
Subunits: dimer (2 * 10000, SDS-PAGE, in the presence of 100 mM KCl); monomer (1 * 16000, SDS-PAGE, in the presence of 10 mM KCl)
Molecular weight: 10000 Da (2 * 10000, SDS-PAGE, in the presence of 100 mM KCl); 16000 Da (gel filtration in the presence of 10 mM KCl); 19000 Da (gel filtration in the presence of 100 mM KCl)

Prince, M.A.; Friedman, B.; Gruskin, E.A.; Schrock III, R.D.; Lloyd, R.S. Selective metal binding to Cys-78 within endonuclease V cause an inhibition of catalytic aactivities without altering nontarget and target DNA binding (1991), J. Biol. Chem., 266, 10686-10693.
Organisms: Tequatrovirus T4
Natural substrates and products: double-stranded plasmid DNA + H2O -> nicked circular DNA + linearized DNA (supercoiled pBR322-DNA)
Inhibitors (-): Ag2+ (50% inhibition at 0.01 mM); Cu2+ (50% inhibition at 0.025 mM); Hg2+ (50% inhibition at 0.0006 mM, inhibition of both DNA glycosylase and apurinic nicking activities, binding capability not reduced)
Variants: C78T (100 times more activity in the presence Hg2+ or Ag+ at concentrations they are required to inhibit the wild type enzyme)

Morikawa, K.; Matsumoto, O.; Tsujimoto, M.; Katayanagi, K.; Ariyoshi, M.; Doi, T.; Ikehara, M.; Inaoka, T.; Ohtsuka, E. X-ray structure of T4 endonuclease V: An excision repair enzyme specific for a pyrimidine dimer (1992), Science, 256, 523-526.
Organisms: Tequatrovirus T4
Natural substrates and products: DNA + H2O -> 5'-phosphoryltermini DNA + 3'-hydroxyltermini DNA (pyrimidine dimer-specific); DNA + H2O -> 5'-phosphoryltermini DNA + 3'-hydroxyltermini DNA (two distinct activities: pyrimidine dimer glycosylase and apurinic-apyrimidinic endonuclease, beta-elimination of the 3'-phosphate of an abasic site); double-stranded plasmid DNA + H2O -> nicked circular DNA + linearized DNA
Variants: E23Q (retains ability to bind the substrate); R3Q (greatly decreased DNA binding ability)
Crystal structure: 2.5 A resolution

Kim, J.; Linn, S. The mechanism of action of E. coli endonuclease III and T4 UV endonuclease (endonuclease V) at AP sites (1988), Nucleic Acids Res., 16, 1135-1141.
Organisms: Tequatrovirus T4
Natural substrates and products: double-stranded plasmid DNA + H2O -> nicked circular DNA + linearized DNA (predominant release of a beta-elimination product rather than a hydrolytic product)

Mosbaugh, D.W.; Linn, S. Excision repair and DNA synthesis with a combination of HeLa DNA polymerase beta and DNase V (1983), J. Biol. Chem., 258, 108-118.
Organisms: Homo sapiens
Natural substrates and products: double-stranded plasmid DNA + H2O -> nicked circular DNA + linearized DNA (removal of 3'deoxytermini)
Source tissue: cell culture
Purification: chromatography techniques

Demple, B.; Linn, S. On the recognition and cleavage mechanism of Escherichia coli endodeoxyribonuclease V, a possible DNA repair enzyme (1982), J. Biol. Chem., 257, 2848-2855.
Organisms: Escherichia coli
Natural substrates and products: DNA + H2O -> 5'-phosphoryltermini DNA + 3'-hydroxyltermini DNA (active at apurinic/apyrimidinic sites, UV light induced damages, adducts of 7-bromomethylbenz(a)anthracene, uracil-containing duplex DNA)
Source tissue: cell culture
pH optimum: 9.2

Demple, B.; Gates III, F.T.; Linn, S. Purification and properties of Escherichia coli endodeoxyribonuclease V (1980), Methods Enzymol., 65, 224-231.
Organisms: Escherichia coli
Natural substrates and products: double-stranded plasmid DNA + H2O -> nicked circular DNA + linearized DNA (10fold lower activity than for single-stranded circular DNA, relaxed plasmid DNA, exposure to UV light or sodium bisulfite, to pH 5.2 or osmium tetroxide renders duplex DNA 7fold more active, best substrate is uracil containing DNA from Bacillus subtilis); single-stranded circular DNA + H2O -> linearized single-stranded DNA (10fold more activity than for duplex DNA)
Metals and ions: Mg2+ (strong requirement, completely inactive if absent); Mn2+ (15% of the Mg2+ enhanced activity at 2 mM)
Inhibitors (-): Fe3+ (strong inhibition)
Specific activity: 7.67 µmol/min/mg
Source tissue: cell culture
Molecular weight: 20000 Da (glycerol density gradient sedimentation)
pH optimum: 9.5
Stability: unstable to freeze-thawing, unstable for long-term storage
Storage: -20°C, 50% glycerol, somewhat stable for several months
Purification: to homogeneity, chromatography steps

Wang, E.G.; Furth, J.J. Mammalian endonuclease, DNase V. Purification and properties of enzyme of calf thymus (1977), J. Biol. Chem., 252, 116-124.
Organisms: Bos taurus
Natural substrates and products: DNA + H2O -> 5'-phosphoryltermini DNA + 3'-hydroxyltermini DNA (cleavage of both denatured and native eukaryotic DNA)
Metals and ions: Mg2+ (strong requirement, completely inactive if absent); Mn2+ (at 2 mM 50% of the Mg2+-enhanced activity)
Inhibitors (-): (NH4)2SO4 (50% inhibition at 25 mM, inhibition of formation of acid-soluble products)
Specific activity: 0.52 µmol/min/mg
Localisation: nucleus
Source tissue: thymus
Subunits: tetramer (4 * 13000, SDS-PAGE)
Molecular weight: 13000 Da (4 * 13000, SDS-PAGE); 53000 Da (sucrose density gradient centrifugation)
pH optimum: 6.6
Purification: to homogeneity, chromatography techniques

Gates III, F.T.; Linn, S. Endonuclease from Escherichia coli that acts specifically upon duplex DNA damaged by ultraviolet light, osmium tetroxide, acid, or x-rays (1977), J. Biol. Chem., 252, 2802-2807.
Organisms: Escherichia coli
Natural substrates and products: DNA + H2O -> 5'-phosphoryltermini DNA + 3'-hydroxyltermini DNA (also nicks duplex DNA exposed to OsO4, x-rays or acid, does not act upon undamaged DNA or irradiated single-stranded DNA)
Inhibitors (-): NaCl (complete inhibition at 1 M); tRNA (half-maximal inhibition rate at 0.08 mM)
Specific activity: 10 µmol/min/mg
Source tissue: cell culture
Molecular weight: 27000 Da (glycerol density gradient centrifugation)
pH optimum: 7
pH stability: 8 (50% remaining activity)
Purification: to homogeneity, chromatography steps

Kanugula, S.; Pauly, G.T.; Moschel, R.C.; Pegg, A.E. A bifunctional DNA repair protein from Ferroplasma acidarmanus exhibits O6-alkylguanine-DNA alkyltransferase and endonuclease V activities (2005), Proc. Natl. Acad. Sci. USA, 102, 3617-3622.
Organisms: Ferroplasma acidarmanus
Substrates and products: DNA + H2O -> ? (the recombinant protein repais O6-methylguanine lesions in DNA via alkyl transfer action. The AGTendoV recombinant protein also cleaves DNA substrates that contain the deaminated bases uracil, hypoxanthine, or xanthine in a similar manner to Escherichia coli endonuclease V)
Cloning: expression in Escherichia coli GWR109
Purification: recombinant

Feng, H.; Dong, L.; Klutz, A.M.; Aghaebrahim, N.; Cao, W. Defining amino acid residues involved in DNA-protein interactions and revelation of 3'-exonuclease activity in endonuclease V (2005), Biochemistry, 44, 11486-11495.
Organisms: Thermotoga maritima
Substrates and products: 3'-exonuclease activity in endonuclease V might be preferentially triggered by the specific cleavage event at the inosine site
Variants: A123I (levels of oxanosine and uridine cleavage are reduced by more than 90%); A138I (mutation reduces level of T/I cleavage by 10%); A86M (fully active in inosine and xanthosine substrates, significant loss in the level of oxanosine and uridine cleavage); F46A (mutation reduces the levels of oxanosine and uridine cleavage to less than 40%); F87A (mutant essentially maintains wild-type level activity towards inosine, xanthosine, oxanosine and uridine substrates); G111V (levels of oxanosine and uridine cleavage are reduced by more than 90%, level of cleavage of the T/I substrate is reduced by 40%); G113V (levels of oxanosine and uridine cleavage are reduced by more than 90%, level of cleavage of the T/I substrate is reduced by 50%); G121V (levels of oxanosine and uridine cleavage are reduced by more than 90%, level of cleavage of the T/I substrate is reduced by 10%); G127V (levels of oxanosine and uridine cleavage are reduced by more than 90%, level of cleavage of the T/I substrate is reduced by 70%); G184V (mutation reduces the level of inosine and xanthosine cleavage); G41V (mutation reduces the levels of oxanosine and uridine cleavage to less than 40%); G83V (fully active in inosine and xanthosine substrates, significant loss in the level of oxanosine and uridine cleavage); H125A (significant activities on all substrates); I81A (mutant essentially maintains wild-type level activity towards inosine, xanthosine and uridine substrates, 40% less active towards oxanosine substrates); K139A (mutation reduces level of T/I cleavage by 10%); K139Q (mutation reduces level of T/I cleavage by 10%); K139R (mutation reduces level of T/I cleavage by 10%); L85V (fully active in inosine and xanthosine substrates, significant loss in the level of oxanosine and uridine cleavage); P207A (mutant maintains significant activity towards all substrates); P209A (mutant maintains significant activity towards all substrates); P79A (mutant essentially maintains wild-type level activity towards inosine, xanthosine, oxanosine and uridine substrates); P82A (mutant essentially maintains wild-type level activity towards inosine, xanthosine, oxanosine and uridine substrates, 70% less active towards oxanosine substrates); R211A (mutant maintains significant activity towards all substrates); R211K (mutant maintains significant activity towards all substrates); R88E (fully active in inosine and xanthosine substrates, significant loss in the level of oxanosine and uridine cleavage); R99Q (fully active in inosine and xanthosine substrates, significant loss in the level of oxanosine and uridine cleavage); V137A (mutation reduces level of T/I cleavage by 10%); Y80A (mutant is fully active towards inosine and xanthosine substrates but is minimally active on oxanosine and uridine substrates); Y80F (mutant is fully active towards inosine and xanthosine substrates but is minimally active on oxanosine and uridine substrates, partially active on G/U substrate); Y80H (mutant is fully active towards inosine and xanthosine substrates but is minimally active on oxanosine and uridine substrates)

Feng, H.; Klutz, A.; Cao, W. Active site plasticity of endonuclease V from Salmonella typhimurium (2005), Biochemistry, 44, 675-683.
Organisms: Salmonella enterica subsp. enterica serovar Typhimurium, Salmonella enterica subsp. enterica serovar Typhimurium 14028
Substrates and products: DNA + H2O -> ? (limited turnover on cleavage of deoxyinosine- and xanthosine-containing DNA. Nicking activity is similar between the double-stranded deoxyinosine- and deoxyxanthosine-containing DNA. Endonuclease V can only turnover deoxyuridine-containing DNA to a limited extent when substrate is in excess. Endonuclease V achieves tight binding to deoxyuridine-containing DNA. The active site of salmonella endonuclease V can accomodate pyrimidine-containing mismatches, resulting in more comparable cleavage of pyrimidine- and purine-containing mismatches. The plastic nature of the active site allows the enzyme to enfold both purine and pyrimidine deaminated lesions or base pair mismatches) [Salmonella enterica subsp. enterica serovar Typhimurium, Salmonella enterica subsp. enterica serovar Typhimurium 14028]

Miyazaki, K. Random DNA fragmentation with enonuclease V: application to DNA shuffling (2002), Nucleic Acids Res., 30, e139.
Organisms: Escherichia coli
Substrates and products: DNA + H2O -> ? (the enzyme nicks uracil-containing DNA at the seond or third phosphodiester bond 3' to uracil sites)
Application: molecular biology (application to DNA shuffling. Random DNA fragmentation by endonuclease V is a handy and reproducible method and can be used instead of fragmentation by DNase I, which is technically problematic due to decreasing shuffling efficiency)

Hitchcock, T.M.; Gao, H.; Cao, W. Cleavage of deoxyoxanosine-containing oligodeoxyribonucleotides by bacterial endonuclease V (2004), Nucleic Acids Res., 32, 4071-4080.
Organisms: Salmonella sp.
Substrates and products: DNA + H2O -> ? (the enzyme can cleave oxanosine-containing DNA at the second phosphodiester bond 3' to the lesion. All four oxanosine-containing base pairs (A/O), T/O, C/O and G/O are cleaved with similar efficiency. The cleavage of double-stranded oxanosine-containing DNA is about 6fold less efficient than that of double-stranded inosine-containing DNA. Single-stranded oxanosine-containing DNA is cleaved with a lower efficiency as compared with double-stranded oxanosine-containing DNA)
Metals and ions: Co2+ (supports oxanosine-containing DNA cleavage to a small extent); Mg2+ (supports oxanosine-containing DNA cleavage); Mn2+ (supports oxanosine-containing DNA cleavage); Ni2+ (supports oxanosine-containing DNA cleavage to a small extent)

Doi, Y.; Katafuchi, A.; Fujiwara, Y.; Hitomi, K.; Tainer, J.A.; Ide, H.; Iwai, S. Synthesis and characterization of oligonucleotides containing 2'-fluorinated thymidine glycol as inhibitors of the endonuclease III reaction (2006), Nucleic Acids Res., 34, 1540-1551.
Organisms: Tequatrovirus T4
Substrates and products: 34-mer oligonucleotide + H2O -> fragments of 34mer-oligonucleotide (oligonucleotide duplex containing a fluorine atom at the 2' position of the 5' component of the cyclobutane pyrimidine dimer)
Inhibitors (-): an oligonucleotide duplex containing a 2'-fluorinated sugar moiety at the cyclobutane pyrimidine dimer (CPD) site inhibits the T4 Endo V reaction by stabilizing the covalent enzyme-DNA complex

Turner, D.J.; Pingle, M.R.; Barany, F. Harnessing asymmetrical substrate recognition by thermostable EndoV to achieve balanced linear amplification in multiplexed SNP typing (2006), Biochem. Cell Biol., 84, 232-242.
Organisms: Thermotoga maritima
Substrates and products: DNA + H2O -> hydrolysed DNA (cleavage of unmodified duplex DNA)
Activators (+): high pH, metal cofactor Mn2+, using excess enzyme, and/or solvents such as dimethyl sulfoxide and betaine, lead to cleavage of most mismatched DNA base pairs
Application: biotechnology (method of linear amplification of DNA, allows 100fold amplification of target molecules)

Feng, H.; Dong, L.; Cao, W. Catalytic Mechanism of Endonuclease V: A Catalytic and Regulatory Two-Metal Model (2006), Biochemistry, 45, 10251-10259.
Organisms: Thermotoga maritima
Substrates and products: DNA + H2O -> hydrolysed DNA (hydrolysis of the second phosphodiester bond 3' from a deaminated base lesion including inosine, xanthosine, oxanosine and uridine)
Metals and ions: Ca2+ (no catalytic function, supports binding to DNA); Mg2+; Mn2+ (in the presence of Mn2+, 3'-exonuclease activity is pronounced in wild type and mutant enzymes E89D, D110C, H214C, H214E, and H214D, while reduced activity is detected in D110A, D110H, and D110E)
Variants: D110A (little cleavage activity); D110C (mutant); D110E (mutant); D110H (mutant); D43A (no more than 10% cleavage activity); D43C (no more than 10% cleavage activity); D43E (no more than 10% cleavage activity); D43H (no more than 10% cleavage activity); E89A (about 20-30% cleavage activity); E89D (mutant); E89H (mutant); H214A (tolerant of mutation without impacting activity); H214C (tolerant of mutation without impacting activity); H214D (little change in substrate specificity or DNA cleavage kinetics); H214D (tolerant of mutation without impacting activity); H214E (tolerant of mutation without impacting activity)

Lin, J.; Gao, H.; Schallhorn, K.A.; Harris, R.M.; Cao, W.; Ke, P.C. Lesion Recognition and Cleavage by Endonuclease V: A Single-Molecule Study (2007), Biochemistry, 46, 7132-7137.
Organisms: Thermotoga maritima
Substrates and products: deoxyinosine-containing single-stranded DNA + H2O -> ? (precursor activity of DNA repair)
Metals and ions: Ca2+ (protein binding, D43, E89, D110, and H214 have been identified as active site residues that are involved in metal coordination); Mg2+ (DNA cleavage, D43, E89, D110, and H214 have been identified as active site residues that are involved in metal coordination)

Wright, T.I.; Spencer, J.M.; Flowers, F.P. Chemoprevention of nonmelanoma skin cancer (2006), J. Am. Acad. Dermatol., 54; 933-46, quiz 947-50.
Organisms: Tequatrovirus T4
Substrates and products: DNA + H2O -> ?
Application: drug development (investigated as a chemopreventive agent of nonmelanoma skin cancer)

Lhiaubet-Vallet, V.; Cuquerella, M.C.; Castell, J.V.; Bosca, F.; Miranda, M.A. Triplet excited fluoroquinolones as mediators for thymine cyclobutane dimer formation in DNA (2007), J. Phys. Chem. B, 111, 7409-7414.
Organisms: Tequatrovirus T4
Substrates and products: DNA + H2O -> hydrolysed DNA (supercoiled circular DNA)
Application: analysis (determination of the minimum value of triplet energies for a photosensitizer to produce thymine cyclobutane dimer in DNA)

Gao, H.; Huang, J.; Barany, F.; Cao, W. Switching base preferences of mismatch cleavage in endonuclease V: an improved method for scanning point mutations (2007), Nucleic Acids Res., 35, e2/1-e2/6.
Organisms: Thermotoga maritima
Substrates and products: DNA + H2O cleavage of deaminated bases at the second phosphodiester bond 3' downstream to a lesion; products: hydrolysed DNA
Metals and ions: Mn2+ enhanced mismatch cleavage
Activators (+): high pH, metal cofactor Mn2+, using excess enzyme, and/or solvents such as dimethyl sulfoxide and betaine, lead to cleavage of most mismatched DNA base pairs
Variants: G41V mismatch cleavage activity similar to the wild-type enzyme; H125A mismatch cleavage activity similar to the wild-type enzyme; H214D mismatch cleavage activity similar to the wild-type enzyme; I81A mismatch cleavage activity similar to the wild-type enzyme; P207A mismatch cleavage activity similar to the wild-type enzyme; P209A mismatch cleavage activity similar to the wild-type enzyme; P82A mismatch cleavage activity similar to the wild-type enzyme; R118A mismatch cleavage activity similar to the wild-type enzyme; R205K mismatch cleavage activity similar to the wild-type enzyme; R211A mismatch cleavage activity similar to the wild-type enzyme; R211K mismatch cleavage activity similar to the wild-type enzyme; R88E mismatch cleavage activity similar to the wild-type enzyme; R88K mismatch cleavage activity similar to the wild-type enzyme; R88Q mismatch cleavage activity similar to the wild-type enzyme; Y80A conversion to a C-specific mismatch cleavage variant; Y80F mismatch cleavage activity similar to the wild-type enzyme

Jiang, Y.; Rabbi, M.; Kim, M.; Ke, C.; Lee, W.; Clark, R.L.; Mieczkowski, P.A.; Marszalek, P.E. UVA generates pyrimidine dimers in DNA directly (2009), Biophys. J., 96, 1151-1158.
Organisms: Tequatrovirus T4
Substrates and products: DNA + H2O -> 5'-phosphoryltermini DNA + 3'-hydroxyltermini DNA; endonuclease V detects apurinic/apyrimidinic site base paired with adenine and cyclobutane pyrimidine dimers in UV-damaged DNA

Dong, K.K.; Damaghi, N.; Picart, S.D.; Markova, N.G.; Obayashi, K.; Okano, Y.; Masaki, H.; Grether-Beck, S.; Krutmann, J.; Smiles, K.A.; Yarosh, D.B. UV-induced DNA damage initiates release of MMP-1 in human skin (2008), Exp. Dermatol., 17, 1037-1044.
Organisms: Tequatrovirus T4
Substrates and products: DNA + H2O -> 5'-phosphoryltermini DNA + 3'-hydroxyltermini DNA; enhanced cyclobutane pyrimidine dimer repair in UV-irradiated keratinocytes by T4 endonuclease V reduces the induction of matrix metalloproteinase-1 mRNA

Cafardi, J.A.; Elmets, C.A. T4 endonuclease V: review and application to dermatology (2008), Expert. Opin. Biol. Ther., 8, 829-838.
Organisms: Tequatrovirus T4
Substrates and products: DNA + H2O -> 5'-phosphoryltermini DNA + 3'-hydroxyltermini DNA (endonuclease V repairs UV-induced cyclobutane pyrimidine dimers in DNA); double-stranded plasmid DNA + H2O -> nicked circular DNA + linearized DNA
Application: medicine (in xeroderma pigmentosum patients, topical application of liposome-encapsulated T4 endonuclease V reduces the incidence of basal cell carcinomas by 30% and of actinic keratoses by more than 68%)

Majorek, K.A.; Bujnicki, J.M. Modeling of Escherichia coli Endonuclease V structure in complex with DNA (2009), J. Mol. Model., 15, 173-182.
Organisms: Escherichia coli
Substrates and products: DNA + H2O -> 5'-phosphoryltermini DNA + 3'-hydroxyltermini DNA
Metals and ions: Mg2+ (required for catalysis); Mn2+ (required for catalysis)

Dalhus, B.; Arvai, A.S.; Rosnes, I.; Olsen, O.E.; Backe, P.H.; Alseth, I.; Gao, H.; Cao, W.; Tainer, J.A.; Bjoras, M. Structures of endonuclease V with DNA reveal initiation of deaminated adenine repair (2009), Nat. Struct. Mol. Biol., 16, 138-143.
Organisms: Thermotoga maritima
Substrates and products: DNA + H2O -> 5'-phosphoryltermini DNA + 3'-hydroxyltermini DNA (EndoV hydrolyzes the second phosphodiester bond 3' of a deaminated base using Mg2+ as a cofactor); EndoV cleaves substrates with base mismatches and helical distortions, such as mismatch loops, hairpins and flap structures, EndoV cleaves mismatched base pairs preferentially at adenine and guanine purines, EndoV binds to cleaved mismatch base pair products with much lower affinity as compared to cleaved deaminated bases
Metals and ions: Mg2+ (contains one Mg2+ ion in the active site, which is required for activity)
Variants: D43A (the mutant is unable to bind the Mg2+ cofactor); Y80A (the mutant is severely compromised in its ability to bind to DNA base lesions and the corresponding nicked product); Y80F (the mutant is similar to the wild type EndoV in its ability to bind to DNA base lesions and the corresponding nicked product); Y80H (the mutant is severely compromised in its ability to bind to DNA base lesions and the corresponding nicked product)
Crystal structure: EndoV in complex with a hypoxanthine lesion substrate and with product DNA, hanging drop vapour diffusion method, in 6-12% (w/v) MPEG 2k in 200 mM imidazole-matate buffer, pH 5.8-7.4
Cloning: expressed in Escherichia coli strain BL21 CodonPlus (DE3) RIL
Purification: HiTrap SP XL column chromatography

Enzyme: EC 3.1.21.7: deoxyribonuclease V.
Class: Hydrolases > Acting on ester bonds > Endodeoxyribonucleases producing 5'-phosphomonoesters
Synonyms: AGTendoV, deoxyinosine 3' endonuclease, Deoxyinosine 3'endonuclease, DNase V, EC 3.1.22.3, endo V, endodeoxyribonuclease V, endonuclease V, EndoV, Escherichia coli endodeoxyribonuclease V, PF0987, PfuEndoV, T4 endonuclease V, T4 UV endonuclease
Nyaga 1997, Names used: T4 endonuclease V
McCullough 1997, Names used: T4 endonuclease V
Vassylyev 1995, Names used: T4 endonuclease V
McCullough 1996, Names used: T4 endonuclease V
Kim 1988, Names used: T4 UV endonuclease
Mosbaugh 1983, Protein: HeLa cells
Kanugula 2005, Names used: AGTendoV (bifunctional DNA repair protein from Ferroplasma acidarmanus exhibits O6-alkylguanine-DNA alkyltransferase and endonuclease V activities)
Feng 2005b, Names used: endonuclease V [Salmonella enterica subsp. enterica serovar Typhimurium]
Hitchcock 2004, Names used: endonuclease V
Doi 2006, Names used: T4 endonuclease V
Turner 2006, Names used: endonuclease V; EndoV
Feng 2006, Protein: nfi (Q9X2H9)
Feng 2006, Names used: endonuclease V
Lin 2007, Protein: nfi (Q9X2H9)
Lin 2007, Names used: endonuclease V
Wright 2006, Names used: T4 endonuclease V
Lhiaubet-Vallet 2007, Names used: T4 endonuclease V
Gao 2007, Protein: nfi (Q9X2H9)
Gao 2007, Names used: endonuclease V
Jiang 2009, Names used: endonuclease V
Dong 2008, Names used: endonuclease V
Cafardi 2008, Names used: endonuclease V
Majorek 2009, Names used: deoxyinosine 3' endonuclease (preferentially cleaves DNA containing deoxyinosine); endonuclease V; EndoV
Dalhus 2009, Protein: nfi (Q9X2H9)
Dalhus 2009, Names used: endonuclease V; EndoV